TSHZ3
Organism: Homo sapiens
Identifier: Q63HK5
Protein name: Teashirt homolog 3

Regulation collected from pathway and interaction resources:
1. APBB1 (Amyloid beta precursor protein binding family B member 1) activates TSHZ3 [SIGNOR; PMID 19343227]
2. AR (Androgen receptor) regulates transcription of TSHZ3 [HTRIdb; PMID 20610535]
3. hsa-miR-155-5p targets the mRNA of TSHZ3 [miRTarBase; PMID 19177201]
4. Binding partners, no direction known: CTBP2 [HuRI, IntAct; PMID 25416956, 32296183]; TFIP11 [HuRI, IntAct; PMID 25416956, 31515488, 32296183]; TRIM54 [HuRI, IntAct; PMID 25416956, 32296183]

Intercellular roles and location: intracellular